# Fzd1+Lrp5
Organism: Mus musculus

Ligands in cell-cell communication lists:
Wnt1 (Proto-oncogene Wnt-1): listed by CellChatDB v2, LIANA mouse consensus; WNT signalling; secreted signaling; KEGG: mmu04310; PMID 23209147
Wnt10a (Protein Wnt-10a): listed by CellChatDB v2, LIANA mouse consensus; WNT signalling; secreted signaling; KEGG: mmu04310; PMID 23209147
Wnt10b (Protein Wnt-10b): listed by CellChatDB v2, LIANA mouse consensus; WNT signalling; secreted signaling; KEGG: mmu04310; PMID 23209147
Wnt16 (Protein Wnt-16): listed by CellChatDB v2, LIANA mouse consensus; WNT signalling; secreted signaling; KEGG: mmu04310; PMID 23209147
Wnt2 (Protein Wnt-2): listed by CellChatDB v2, LIANA mouse consensus; WNT signalling; secreted signaling; KEGG: mmu04310; PMID 23209147
Wnt2b (Protein Wnt-2b): listed by CellChatDB v2, LIANA mouse consensus; WNT signalling; secreted signaling; KEGG: mmu04310; PMID 23209147
Wnt3 (Proto-oncogene Wnt-3): listed by CellChatDB v2, LIANA mouse consensus; WNT signalling; secreted signaling; KEGG: mmu04310; PMID 23209147
Wnt3a (Protein Wnt-3a): listed by CellChatDB v2, LIANA mouse consensus; WNT signalling; secreted signaling; KEGG: mmu04310; PMID 23209147
Wnt4 (Protein Wnt-4): listed by CellChatDB v2, LIANA mouse consensus; WNT signalling; secreted signaling; KEGG: mmu04310; PMID 23209147
Wnt6 (Protein Wnt-6): listed by CellChatDB v2, LIANA mouse consensus; WNT signalling; secreted signaling; KEGG: mmu04310; PMID 23209147
Wnt7a (Protein Wnt-7a): listed by CellChatDB v2, LIANA mouse consensus; WNT signalling; secreted signaling; KEGG: mmu04310; PMID 23209147
Wnt7b (Protein Wnt-7b): listed by CellChatDB v2, LIANA mouse consensus; WNT signalling; secreted signaling; KEGG: mmu04310; PMID 23209147
Wnt8a (Protein Wnt-8a): listed by CellChatDB v2, LIANA mouse consensus; WNT signalling; secreted signaling; KEGG: mmu04310; PMID 23209147
Wnt8b (Protein Wnt-8b): listed by CellChatDB v2, LIANA mouse consensus; WNT signalling; secreted signaling; KEGG: mmu04310; PMID 23209147
Wnt9a (Protein Wnt-9a): listed by CellChatDB v2, LIANA mouse consensus; WNT signalling; secreted signaling; KEGG: mmu04310; PMID 23209147
Wnt9b (Protein Wnt-9b): listed by CellChatDB v2, LIANA mouse consensus; WNT signalling; secreted signaling; KEGG: mmu04310; PMID 23209147
Wnt5b (Protein Wnt-5b): listed by LIANA mouse consensus